tRNAs-containing-epoxy-quenosine (cpd28599) in ModelSEED biochemistry

formula C17H22N5O14P2R2, charge -1; SMILES *OP(=O)([O-])OC[C@H]1O[C@@H](n2cc(C[NH2+]C3[C@@H](O)[C@@H](O)[C@@H]4O[C@H]34)c3c(=O)[nH]c(N)nc32)[C@H](O)[C@@H]1OP(=O)([O-])O*

Synonyms: a tRNA epoxyqueuosine; an epoxyqueuosine at position 34 of a tRNA containing GUN anticodon; an epoxyqueuosine34 in tRNA

MetaCyc tRNA-Epoxyqueuosines, tRNAs-containing-epoxy-quenosine

Formed in:
- S-Adenosyl-L-methionine + tRNA-with-7-aminomethyl-7-deazaguanine <=> L-Methionine + H+ + Adenine + tRNAs-containing-epoxy-quenosine (rxn25988, EC 2.4.99.-, 2.4.99.17)
- H2O + Acceptor + tRNAs-Asp-with-queuosine <=> Donor-H2 + tRNAs-containing-epoxy-quenosine (rxn43216, EC 1.17.99.6)
Consumed in:
- tRNAs-containing-epoxy-quenosine <=> tRNAs-with-queuosine (rxn22390)